Organism: Homo sapiens
Source: PhosphoSitePlus regulatory sites

Modified sites with a known effect (1):
- S746 phosphorylation: LGLKKSSsLESLQTA | function: molecular association, regulation | protein binding: 14-3-3 zeta (induced) | PMID 15721295

Protein: PARD3B (par-3 family cell polarity regulator beta)
Protein type: Adaptor/scaffold; Motility/polarity/chemotaxis
UniProt: Q8TEW8
